L-phenylalanine degradation IV (mammalian, via side chain)

12 reactions in ModelSEED biochemistry, ordered through shared intermediates.

1. L-Phenylalanine:2-oxoglutarate aminotransferase (rxn00493): 2-Oxoglutarate + L-Phenylalanine <=> L-Glutamate + Phenylpyruvate. EC 2.6.1.1, 2.6.1.5, 2.6.1.57, 2.6.1.58, 2.6.1.9; dG'0 -0.0 +/- 0.0 kcal/mol (openTECR)
2. Phenylpyruvate:oxygen oxidoreductase (hydroxylating,decarboxylating) (rxn00999): O2 + Phenylpyruvate => CO2 + 2-Hydroxyphenylacetate. EC 1.13.11.27
3. L-phenylalanine carboxy-lyase (phenylethylamine-forming) (rxn00497): L-Phenylalanine + H+ => CO2 + Phenethylamine. EC 4.1.1.28, 4.1.1.53
4. Phenethylamine:oxygen oxidoreductase (deaminating) (rxn01903): H2O + O2 + Phenethylamine => NH3 + H2O2 + alpha-Tolualdehyde. EC 1.4.3.21, 1.4.3.4, 1.4.3.6
5. Phenylacetaldehyde:NAD+ oxidoreductase (rxn01840): H2O + NAD + alpha-Tolualdehyde <=> NADH + H+ + PACT. EC 1.2.1.39, 1.2.1.5; dG'0 7.1 +/- 0.5 kcal/mol (eQuilibrator)
6. Phenylacetate:CoA ligase (rxn01842): ATP + CoA + PACT => PPi + AMP + H+ + Phenylacetyl-CoA. EC 6.2.1.30; dG'0 -18.4 +/- 0.6 kcal/mol (eQuilibrator)
7. Phenylacetyl-CoA:L-glutamine alpha-N-phenylacetyltransferase (rxn01878): L-Glutamine + Phenylacetyl-CoA <=> CoA + H+ + alpha-N-Phenylacetyl-L-glutamine. EC 2.3.1.14
8. unnamed reaction (rxn47548): NAD + (R)-phenyllactate <=> NADH + H+ + Phenylpyruvate
9. phenylpyruvate reductase (rxn21135): Phenylpyruvate + Donor-H2 <=> PLCT + Acceptor
10. phenylacetyl-CoA:glycine N-phenylacetyltransferase (rxn04073): Glycine + Phenylacetyl-CoA <=> CoA + H+ + Phenylacetylglycine. EC 2.3.1.13, 2.3.1.192; dG'0 -4.9 +/- 0.7 kcal/mol (eQuilibrator)
11. phenylacetaldehyde:NAD+ oxidoreductase (rxn20533): H2O + NAD + alpha-Tolualdehyde => NADH + 2 H+ + Phenylacetic acid. EC 1.2.1.39; dG'0 -7.9 +/- 0.6 kcal/mol (eQuilibrator)
12. Phenylacetate:CoA ligase (rxn39345): ATP + CoA + Phenylacetic acid <=> PPi + AMP + Phenylacetyl-CoA. EC 6.2.1.30; dG'0 -3.5 +/- 0.6 kcal/mol (eQuilibrator)

Classes: L-phenylalanine Degradation; Proteinogenic Amino Acid Degradation; Amino Acid Degradation; Degradation/Utilization/Assimilation

Contains: phenylethylamine degradation I